MNXR198938: oligopeptide-transporting ATPase

Reaction: glycyl-L-methionine [side 1] + H(+) [side 1] + ADP [side 1] + phosphate [side 1] = glycyl-L-methionine [side 2] + ATP [side 1] + H2O [side 1]
Mass and charge balanced. Transport between compartments.
EC numbers: 3.6.3.23 (Transferred entry: 7.4.2.6); 3.A.1.5.-

The same reaction in each source database:
- ModelSEED rxn05535 (oligopeptide-transporting ATPase; 3.6.3.23-RXN.ce.metaexp.CPD-13393_CPD-13393; ATP phosphohydrolase (oligopeptide-importing); Dipeptide transport via ABC system (gly-met); oligopeptide permease): H2O [inside] + ATP [inside] + Gly-Met [outside] = ADP [inside] + Phosphate [inside] + H+ [inside] + Gly-Met [inside]
- VMH GLYMETabc: Water [cytosol] + ATP [cytosol] + Glycyl-L-methionine [extracellular] => h [cytosol] + ADP [cytosol] + hydrogenphosphate [cytosol] + Glycyl-L-methionine [cytosol]
- VMH GLYMETabcpp: Water [cytosol] + ATP [cytosol] + Glycyl-L-methionine [periplasm] => h [cytosol] + ADP [cytosol] + hydrogenphosphate [cytosol] + Glycyl-L-methionine [cytosol]
